Kolomeisky2003_MyosinV_Processivity (BioModels BIOMD0000000305)

Organism: Eukaryota
Publication: PMID 12609867
Annotated as: GO:0000146, GO:0030832

This is the 2 state model of Myosin V movement described in the article:
A simple kinetic model describes the processivity of myosin-v.
Kolomeisky AB , Fisher ME Biophys. J. 84(3):1642-50 (2003); PubmedID: 12609867
Abstract:
Myosin-V is a motor protein responsible for organelle and vesicle transport in cells. Recent single-molecule experiments have shown that it is an efficient processive motor that walks along actin filaments taking steps of mean size close to 36 nm. A theoretical study of myosin-V motility is presented following an approach used successfully to analyze the dynamics of conventional kinesin but also taking some account of step-size variations. Much of the present experimental data for myosin-V can be well described by a two-state chemical kinetic model with three load-dependent rates. In addition, the analysis predicts the variation of the mean velocity and of the randomness-a quantitative measure of the stochastic deviations from uniform, constant-speed motion-with ATP concentration under both resisting and assisting loads, and indicates a substep of size d(0) approximately 13-14 nm (from the ATP-binding state) that appears to accord with independent observations.
The model differs slightly from the published version. The ATP and ADP bound forms of myosin are called S0 and S1. The state transition and binding constants are called k_1, k_2, k_3 and k_4 instead of k0 0, u0 1, k' 0 and w0 1. Similarly the state loading factors are named th_1, th_2, th_3 and th_4 instead of θ+ 0, θ+ 1, θ- 0 and θ- 1. The species fwd_step1, fwd_step2, back_step1 and back_step2 count the number of state changes of each kind the myosine molecules have taken over time.
The model can be evaluated in a deterministic continuous or stochastic discreet fashion. The parameter V holds the (forward) speed at each time point, the V_avg the overall way divided by the simulation time and the amount of myosine molecules.
Originally created by libAntimony v1.4 (using libSBML 3.4.1)


Species
- S0: initial 10; GO:0031475
- ATP: initial 20; fixed; CHEBI:15422; KEGG C00002
- S1: initial 0; CHEBI:16761; GO:0031475
- Pi_: initial 0; fixed; CHEBI:18367; KEGG C00009
- ADP: initial 0; fixed; KEGG C00008; CHEBI:16761
- fwd_step1: initial 0
- fwd_step2: initial 0
- back_step1: initial 0
- back_step2: initial 0

Reactions
1. Fw_1st_step: S0 + ATP => S1 + Pi_ + fwd_step1
   rate = k_1 * S0 * ATP * exp((-th_1) * Force * d / kT)
   EC 3.6.4.1
2. Fw_2nd_step (dissociation): S1 => S0 + ADP + fwd_step2
   rate = k_2 * S1 * exp((-th_2) * Force * d / kT)
3. Bw_1st_step: S0 + ATP => S1 + Pi_ + back_step1
   rate = k_3 * S0 * ATP * exp(th_3 * Force * d / kT)
   EC 3.6.4.1
4. Bw_2nd_step (dissociation): S1 => S0 + ADP + back_step2
   rate = k_4 * S1 * exp(th_4 * Force * d / kT)

Rules and equations
- S_tot = S0 + S1
- V = d * ((Fw_1st_step + Fw_2nd_step) / 2 - (Bw_1st_step + Bw_2nd_step) / 2) / S_tot
- V_ave = d * ((fwd_step1 + fwd_step2) / 2 - (back_step1 + back_step2) / 2) / max(1e-15, S_tot * time)
- tau = (k_1 * ATP * exp((-th_1) * Force * d / kT) + k_2 * exp((-th_2) * Force * d / kT) + k_3 * ATP * exp(th_3 * Force * d / kT) + k_4 * exp(th_4 * Force * d / kT)) / (k_1 * ATP * exp((-th_1) * Force * d / kT) * k_2 * exp((-th_2) * Force * d / kT) + k_3 * ATP * exp(th_3 * Force * d / kT) * k_4 * exp(th_4 * Force * d / kT))

Parameters
k_1 = 0.7; th_1 = -0.01; Force = 0; d = 36; kT = 4.1164; k_2 = 12; th_2 = 0.045; k_3 = 5e-06; th_3 = 0.58; k_4 = 6e-06; th_4 = 0.385